Pathway figure: Signaling Pathways Associated with Liver Fibrosis
Paper: JAK/STAT signaling in liver disease: a therapeutic target or a context-dependent double-edged sword?. Tuokai Wang, et al. J Transl Med. 2026;24(NA). PMC13217973, F2
Candidate Homo sapiens genes, from OCR of the figure and alias matching: FUT1, COL6A1, COL6A2, COL6A3, COL6A5, COL6A6, COL7A1, COL8A1, COL8A2, COL9A1, COL9A2, COL9A3, COL10A1, COL11A1, COL11A2, COL12A1, COL13A1, COL14A1, COL15A1, COL16A1, COL17A1, COL18A1, COL19A1, COL20A1, COL21A1, COL22A1, COL23A1, COL24A1, COL25A1, COL26A1, COL27A1, COL28A1, COL1A1, COL1A2, COL4A1, COL4A2, COL4A3, COL4A4, COL4A5, COL4A6, COL5A1, COL5A2, COL5A3, TGFB1, TGFB2, TGFB3, TNF, IL6, JAK1, JAK2, JAK3, TYK2, IL1B, IRF6, SMAD2, TNFAIP6, SMAD3, SOAT1, STAT1, STAT2, STAT3, STAT4, STAT6, STAT5A, STAT5B

Caption: Regulation of Signaling Pathways Associated with Liver Fibrosis. (A) Damaged hepatocytes undergo apoptosis, producing ROS that activate Kupffer cells to secrete IL-6 and tumor necrosis TNF-α. These cytokines activate STAT through the JAK pathway. (B) Activated STAT promotes the activation of resting HSCs, and activated HSCs secrete collagen fibers deposited in ECM. The Smad pathway further promotes the formation of ECM. (C) In a co-culture system of macrophages and mesenchymal stem cells, M1 macrophages secrete inflammatory factors that activate STAT and produce TSG-6, which regulates extracellular matrix (ECM) formation by inhibiting the TGF-β/Smad pathway. (Created in biorender.com)
